MNXR192229: R07849

Reaction: Okenone (MNXM12514) = Thiothece-474 (MNXM7804)
Not balanced or not checked.
Compounds:
- Okenone (MNXM12514; chebi:80417), C41H54O2, charge 0, SMILES COC(C)(C)CCC(=O)/C(C)=C/C=C/C(C)=C/C=C/C(C)=C/C=C/C=C(C)/C=C/C=C(C)/C=C/C1=C(C)C(C)=C(C)C=C1
- Thiothece-474 (MNXM7804; chebi:80416), C41H58O2, charge 0, SMILES COC(C)(C)CCC(=O)/C(C)=C/C=C/C(C)=C/C=C/C(C)=C/C=C/C=C(C)/C=C/C=C(C)/C=C/C1=C(C)CCCC1(C)C

The same reaction in each source database:
- ModelSEED rxn07640 (R07849): Thiothece-474 = 4 H+ + Okenone
